A KEGG organism pathway
Organism: Homo sapiens (human) (Eukaryotes > Animals > Mammals > Primates)

[Interactions and regulation]
SP1 binds ZBTB17.
CEBPA induces expression of PER2.
LYL1 binds TCF3.
SPI1 induces expression of CD14, ITGAM and FCGR1A.
RXRA/RXRB/RXRG binds PPARG.
SIN3A binds NCOR1.
NFKBIZ binds NFKB1/RELA.

[Genes]
COMMD3-BMI1 (100532731): COMMD3-BMI1 readthrough [K11459]
SSX3 (10214): SSX family member 3 [K15624]
CDK9 (1025): cyclin dependent kinase 9 [K02211; EC 2.7.11.22, 2.7.11.23]
CDKN1A (1026): cyclin dependent kinase inhibitor 1A [K06625]
CDKN1B (1027): cyclin dependent kinase inhibitor 1B [K06624]
IGH (102723407): immunoglobulin heavy variable 4-38-2-like [K06856]
CDKN2C (1031): cyclin dependent kinase inhibitor 2C [K06622]
CEBPA (1050): CCAAT enhancer binding protein alpha [K09055]
CEBPB (1051): CCAAT enhancer binding protein beta [K10048]
CEBPE (1053): CCAAT enhancer binding protein epsilon [K10051]
GADD45G (10912): growth arrest and DNA damage inducible gamma [K04402]
H3C14 (126961): H3 clustered histone 14 [K11253]
CSF1R (1436): colony stimulating factor 1 receptor [K05090; EC 2.7.10.1]
CSF2 (1437): colony stimulating factor 2 [K05427]
DDB2 (1643): damage specific DNA binding protein 2 [K10140]
GADD45A (1647): growth arrest and DNA damage inducible alpha [K04402]
DDIT3 (1649): DNA damage inducible transcript 3 [K04452]
DDX5 (1655): DEAD-box helicase 5 [K12823; EC 5.6.2.7]
DEFA1 (1667): defensin alpha 1 [K05230]
DEFA3 (1668): defensin alpha 3 [K05230]
DEFA4 (1669): defensin alpha 4 [K05230]
DEFA5 (1670): defensin alpha 5 [K05230]
DEFA6 (1671): defensin alpha 6 [K05230]
PTCRA (171558): pre T cell antigen receptor alpha [K06056]
DUSP6 (1848): dual specificity phosphatase 6 [K21946; EC 3.1.3.16, 3.1.3.48]
ELANE (1991): elastase, neutrophil expressed [K01327; EC 3.4.21.37]
ELK4 (2005): ETS transcription factor ELK4 [K04376]
ERG (2078): ETS transcription factor ERG [K09435]
ETV1 (2115): ETS variant transcription factor 1 [K09431]
ETV4 (2118): ETS variant transcription factor 4 [K15592]
ETV5 (2119): ETS variant transcription factor 5 [K15593]
ETV6 (2120): ETS variant transcription factor 6 [K03211]
EWSR1 (2130): EWS RNA binding protein 1 [K13209]
EYA1 (2138): EYA transcriptional coactivator and phosphatase 1 [K15616; EC 3.1.3.48]
FCGR1A (2209): Fc gamma receptor Ia [K06498]
JMJD1C (221037): jumonji domain containing 1C [K11449; EC 1.14.11.-]
FOXO1 (2308): forkhead box O1 [K07201]
FLI1 (2313): Fli-1 proto-oncogene, ETS transcription factor [K09436]
FLT1 (2321): fms related receptor tyrosine kinase 1 [K05096; EC 2.7.10.1]
FLT3 (2322): fms related receptor tyrosine kinase 3 [K05092; EC 2.7.10.1]
FUS (2521): FUS RNA binding protein [K13098]
FUT8 (2530): fucosyltransferase 8 [K00717; EC 2.4.1.68]
SIN3A (25942): SIN3 transcription regulator family member A [K11644]
SS18L1 (26039): SS18L1 subunit of BAF chromatin remodeling complex [K15623]
NUPR1 (26471): nuclear protein 1, transcriptional regulator [K15626]
SSX7 (280658): SSX family member 7 [K15624]
GRIA3 (2892): glutamate ionotropic receptor AMPA type subunit 3 [K05199]
TLX3 (30012): T cell leukemia homeobox 3 [K15607]
GZMB (3002): granzyme B [K01353; EC 3.4.21.79]
H3-3A (3020): H3.3 histone A [K11253]
H3-3B (3021): H3.3 histone B [K11253]
HDAC1 (3065): histone deacetylase 1 [K06067; EC 3.5.1.98]
HDAC2 (3066): histone deacetylase 2 [K06067; EC 3.5.1.98]
HHEX (3087): hematopoietically expressed homeobox [K08024]
TLX1 (3195): T cell leukemia homeobox 1 [K09340]
HOXA9 (3205): homeobox A9 [K21950]
HOXA10 (3206): homeobox A10 [K17443]
HOXA11 (3207): homeobox A11 [K21951]
HPGD (3248): 15-hydroxyprostaglandin dehydrogenase [K00069; EC 1.1.1.141]
BIRC2 (329): baculoviral IAP repeat containing 2 [K16060]
BIRC3 (330): baculoviral IAP repeat containing 3 [K16060]
H3C15 (333932): H3 clustered histone 15 [K11253]
ID2 (3398): inhibitor of DNA binding 2 [K17693]
H3Y2 (340096): H3.Y histone 2 [K11253]
IGF1 (3479): insulin like growth factor 1 [K05459]
IGF1R (3480): insulin like growth factor 1 receptor [K05087; EC 2.7.10.1]
IGFBP3 (3486): insulin like growth factor binding protein 3 [K10138]
IL2RB (3560): interleukin 2 receptor subunit beta [K05069]
IL3 (3562): interleukin 3 [K04736]
IL6 (3569): interleukin 6 [K05405]
CXCL8 (3576): C-X-C motif chemokine ligand 8 [K10030]
ITGAM (3684): integrin subunit alpha M [K06461]
ITGB7 (3695): integrin subunit beta 7 [K06590]
JUP (3728): junction plakoglobin [K10056]
H3Y1 (391769): H3.Y histone 1 [K11253]
LMO2 (4005): LIM domain only 2 [K15612]
LYL1 (4066): LYL1 basic helix-loop-helix family member [K15604]
SMAD1 (4086): SMAD family member 1 [K04676]
MAF (4094): MAF bZIP transcription factor [K09035]
MAX (4149): MYC associated factor X [K04453]
MDM2 (4193): MDM2 proto-oncogene [K06643; EC 2.3.2.27]
MEF2C (4208): myocyte enhancer factor 2C [K04454]
MEIS1 (4211): Meis homeobox 1 [K15613]
MEN1 (4221): menin 1 [K14970]
MET (4233): MET proto-oncogene, receptor tyrosine kinase [K05099; EC 2.7.10.1]
MITF (4286): melanocyte inducing transcription factor [K09455]
MLF1 (4291): myeloid leukemia factor 1 [K15622]
KMT2A (4297): lysine methyltransferase 2A [K09186; EC 2.1.1.354]
MLLT1 (4298): MLLT1 super elongation complex subunit [K15187]
AFF1 (4299): ALF transcription elongation factor 1 [K15184]
MLLT3 (4300): MLLT3 super elongation complex subunit [K15187]
MMP3 (4314): matrix metallopeptidase 3 [K01394; EC 3.4.24.17]
MMP9 (4318): matrix metallopeptidase 9 [K01403; EC 3.4.24.35]
MPO (4353): myeloperoxidase [K10789; EC 1.11.2.2]
H3-5 (440093): H3.5 histone [K11253]
H3-7 (440686): H3.7 histone (putative) [K11253]
MYC (4609): MYC proto-oncogene, bHLH transcription factor [K04377]
MYCN (4613): MYCN proto-oncogene, bHLH transcription factor [K09109]
GADD45B (4616): growth arrest and DNA damage inducible beta [K04402]
ATF1 (466): activating transcription factor 1 [K09053]
ATM (472): ATM serine/threonine kinase [K04728; EC 2.7.11.1]
NFKB1 (4790): nuclear factor kappa B subunit 1 [K02580]
NGFR (4804): nerve growth factor receptor [K02583]
NTRK1 (4914): neurotrophic receptor tyrosine kinase 1 [K03176; EC 2.7.10.1]
PAX3 (5077): paired box 3 [K09381]
PAX5 (5079): paired box 5 [K09383]
PAX7 (5081): paired box 7 [K09381]
PBX1 (5087): PBX homeobox 1 [K09355]
PBX3 (5090): PBX homeobox 3 [K15610]
KLF3 (51274): KLF transcription factor 3 [K15605]
WNT16 (51384): Wnt family member 16 [K01558]
POLK (51426): DNA polymerase kappa [K03511; EC 2.7.7.7]
ETV7 (51513): ETS variant transcription factor 7 [K03211]
PDGFA (5154): platelet derived growth factor subunit A [K04359]
SIX4 (51804): SIX homeobox 4 [K15615]
CDK14 (5218): cyclin dependent kinase 14 [K08821; EC 2.7.11.22]
PLAT (5327): plasminogen activator, tissue type [K01343; EC 3.4.21.68]
PLAU (5328): plasminogen activator, urokinase [K01348; EC 3.4.21.73]
PML (5371): PML nuclear body scaffold [K10054; EC 2.3.2.-]
PPARG (5468): peroxisome proliferator activated receptor gamma [K08530]
FEV (54738): FEV transcription factor, ETS family member [K09437]
SSX4B (548313): SSX family member 4B [K15624]
PRCC (5546): proline rich mitotic checkpoint control factor [K13105]
BMP2K (55589): BMP2 inducible kinase [K08854; EC 2.7.11.1]
PTK2 (5747): protein tyrosine kinase 2 [K05725; EC 2.7.10.2]
BAK1 (578): BCL2 antagonist/killer 1 [K14021]
BAX (581): BCL2 associated X, apoptosis regulator [K02159]
RARA (5914): retinoic acid receptor alpha [K08527]
REL (5966): REL proto-oncogene, NF-kB subunit [K09254]
BCL2A1 (597): BCL2 related protein A1 [K02162]
RELA (5970): RELA proto-oncogene, NF-kB subunit [K04735]
BCL2L1 (598): BCL2 like 1 [K04570]
BCL6 (604): BCL6 transcription repressor [K15618]
RXRA (6256): retinoid X receptor alpha [K08524]
RXRB (6257): retinoid X receptor beta [K08525]
RXRG (6258): retinoid X receptor gamma [K08526]
NFKBIZ (64332): NFKB inhibitor zeta [K14242]
BMI1 (648): BMI1 proto-oncogene, polycomb ring finger [K11459]
BCL11B (64919): BCL11 transcription factor B [K22046]
SIX1 (6495): SIX homeobox 1 [K15614]
H3C13 (653604): H3 clustered histone 13 [K11253]
SP1 (6667): Sp1 transcription factor [K04684]
SPI1 (6688): Spi-1 proto-oncogene [K09438]
SPINT1 (6692): serine peptidase inhibitor, Kunitz type 1 [K15619]
SSX1 (6756): SSX family member 1 [K15624]
SSX2 (6757): SSX family member 2 [K15624]
SSX5 (6758): SSX family member 5 [K15624]
SSX4 (6759): SSX family member 4 [K15624]
SS18 (6760): SS18 subunit of BAF chromatin remodeling complex [K15623]
TCF3 (6929): transcription factor 3 [K09063]
ZEB1 (6935): zinc finger E-box binding homeobox 1 [K09299]
TFE3 (7030): transcription factor binding to IGHM enhancer 3 [K09105]
TGFBR2 (7048): transforming growth factor beta receptor 2 [K04388; EC 2.7.11.30]
TSPAN7 (7102): tetraspanin 7 [K06571]
TMPRSS2 (7113): transmembrane serine protease 2 [K09633; EC 3.4.21.122]
TP53 (7157): tumor protein p53 [K04451]
TRAF1 (7185): TNF receptor associated factor 1 [K03172]
SSX2B (727837): SSX family member 2B [K15624]
DEFA1B (728358): defensin alpha 1B [K05230]
KDM6A (7403): lysine demethylase 6A [K11447; EC 1.14.11.68]
NSD2 (7468): nuclear receptor binding SET domain protein 2 [K11424; EC 2.1.1.357]
WT1 (7490): WT1 transcription factor [K09234]
ZBTB16 (7704): zinc finger and BTB domain containing 16 [K10055]
ZBTB17 (7709): zinc finger and BTB domain containing 17 [K10500]
PAX8 (7849): paired box 8 [K09293]
IL1R2 (7850): interleukin 1 receptor type 2 [K04387]
ASPSCR1 (79058): ASPSCR1 tether for SLC2A4, UBX domain containing [K15627]
NR4A3 (8013): nuclear receptor subfamily 4 group A member 3 [K08559]
HMGA2 (8091): high mobility group AT-hook 2 [K09283]
TAF15 (8148): TATA-box binding protein associated factor 15 [K14651]
H3-4 (8290): H3.4 histone, cluster member [K11253]
H3C1 (8350): H3 clustered histone 1 [K11253]
H3C4 (8351): H3 clustered histone 4 [K11253]
H3C3 (8352): H3 clustered histone 3 [K11253]
H3C6 (8353): H3 clustered histone 6 [K11253]
H3C11 (8354): H3 clustered histone 11 [K11253]
H3C8 (8355): H3 clustered histone 8 [K11253]
H3C12 (8356): H3 clustered histone 12 [K11253]
H3C10 (8357): H3 clustered histone 10 [K11253]
H3C2 (8358): H3 clustered histone 2 [K11253]
DOT1L (84444): DOT1 like histone lysine methyltransferase [K11427; EC 2.1.1.360]
SUPT3H (8464): SPT3 homolog, SAGA and STAGA complex component [K11313]
SLC45A3 (85414): solute carrier family 45 member 3 [K15379]
RUNX2 (860): RUNX family transcription factor 2 [K09278]
RUNX1 (861): RUNX family transcription factor 1 [K08367]
RUNX1T1 (862): RUNX1 partner transcriptional co-repressor 1 [K10053]
PROM1 (8842): prominin 1 [K06532]
LDB1 (8861): LIM domain binding 1 [K15617]
PER2 (8864): period circadian regulator 2 [K02633]
CCNA2 (890): cyclin A2 [K06627]
CCNA1 (8900): cyclin A1 [K06627]
BAIAP3 (8938): BAI1 associated protein 3 [K15621]
CCND2 (894): cyclin D2 [K10151]
H3C7 (8968): H3 clustered histone 7 [K11253]
CCNT1 (904): cyclin T1 [K15188]
CCNT2 (905): cyclin T2 [K15188]
CD14 (929): CD14 molecule [K04391]
CD86 (942): CD86 molecule [K05413]
CD40 (958): CD40 molecule [K03160]
NCOR1 (9611): nuclear receptor corepressor 1 [K04650]
ARNT2 (9915): aryl hydrocarbon receptor nuclear translocator 2 [K15589]

The pathway described above: Transcriptional misregulation in cancer - Homo sapiens (human)
KEGG pathway hsa05202
Class: Human Diseases > Cancer: overview

In tumor cells, genes encoding transcription factors (TFs) are often amplified, deleted, rearranged via chromosomal translocation and inversion, or subjected to point mutations that result in a gain- or loss-of- function. In hematopoietic cancers and solid tumors, the translocations and inversions increase or deregulate transcription of the oncogene. Recurrent chromosome translocations generate novel fusion oncoproteins, which are common in myeloid cancers and soft-tissue sarcomas. The fusion proteins have aberrant transcriptional function compared to their wild-type counterparts. These fusion transcription factors alter expression of target genes, and thereby result in a variety of altered cellular properties that contribute to the tumourigenic process.

[Drugs]
Tretinoin (JAN/USP/INN); Vorinostat (JAN/USAN); Capmatinib hydrochloride (USAN); Adegrapepimut-S (USAN); Adegramotide acetate (JAN); Elatipepimut-S (USAN); Nelatimotide trifluoroacetate (JAN); Tepotinib hydrochloride (USAN); Pacritinib (USAN/INN); Unesblin (USAN); Ziftomenib (USAN/INN); Enitociclib (USAN/INN); Gumarontinib hydrate (JAN); Icovamenib (USAN); Revumenib (USAN/INN); Revumenib citrate (USAN); Istisociclib (USAN); Tambiciclib (USAN/INN); Enzomenib (USAN/INN); Enzomenib tartrate (USAN)

[Related pathways]
p53 signaling pathway; Renal cell carcinoma; Prostate cancer; Thyroid cancer; Acute myeloid leukemia

[References]
Alcalay M et al. Common themes in the pathogenesis of acute myeloid leukemia. Oncogene 20:5680-94 (2001) doi:10.1038/sj.onc.1204642
Scandura JM et al. Transcription factor fusions in acute leukemia: variations on a theme. Oncogene 21:3422-44 (2002) doi:10.1038/sj.onc.1205315
Roumier C et al. New mechanisms of AML1 gene alteration in hematological malignancies. Leukemia 17:9-16 (2003) doi:10.1038/sj.leu.2402766
Lutterbach B and Hiebert SW. Role of the transcription factor AML-1 in acute leukemia and hematopoietic differentiation. Gene 245:223-35 (2000) doi:10.1016/S0378-1119(00)00014-7
Koschmieder S et al. Dysregulation of the C/EBPalpha differentiation pathway in human cancer. J Clin Oncol 27:619-28 (2009) doi:10.1200/JCO.2008.17.9812
Johansen LM et al. c-Myc is a critical target for c/EBPalpha in granulopoiesis. Mol Cell Biol 21:3789-806 (2001) doi:10.1128/MCB.21.11.3789-3806.2001
Gery S et al. Transcription profiling of C/EBP targets identifies Per2 as a gene implicated in myeloid leukemia. Blood 106:2827-36 (2005) doi:10.1182/blood-2005-01-0358
Vangala RK et al. The myeloid master regulator transcription factor PU.1 is inactivated by AML1-ETO in t(8;21) myeloid leukemia. Blood 101:270-7 (2003) doi:10.1182/blood-2002-04-1288
Mueller BU et al. Heterozygous PU.1 mutations are associated with acute myeloid leukemia. Blood 100:998-1007 (2002) doi:10.1182/blood.V100.3.998
Jing Y. The PML-RARalpha fusion protein and targeted therapy for acute promyelocytic leukemia. Leuk Lymphoma 45:639-48 (2004) doi:10.1080/10428190310001609933
Muller-Tidow C et al. Translocation products in acute myeloid leukemia activate the Wnt signaling pathway in hematopoietic cells. Mol Cell Biol 24:2890-904 (2004) doi:10.1128/MCB.24.7.2890-2904.2004
Rice KL et al. Comprehensive genomic screens identify a role for PLZF-RARalpha as a positive regulator of cell proliferation via direct regulation of c-MYC. Blood 114:5499-511 (2009) doi:10.1182/blood-2009-03-206524
McWhirter JR et al. Oncogenic homeodomain transcription factor E2A-Pbx1 activates a novel WNT gene in pre-B acute lymphoblastoid leukemia. Proc Natl Acad Sci U S A 96:11464-9 (1999) doi:10.1073/pnas.96.20.11464
Zelent A et al. Role of the TEL-AML1 fusion gene in the molecular pathogenesis of childhood acute lymphoblastic leukaemia. Oncogene 23:4275-83 (2004) doi:10.1038/sj.onc.1207672
Sawinska M and Ladon D. Mechanism, detection and clinical significance of the reciprocal translocation t(12;21)(p12;q22) in the children suffering from acute lymphoblastic leukaemia. Leuk Res 28:35-42 (2004) doi:10.1016/S0145-2126(03)00160-7
Guenther MG et al. Aberrant chromatin at genes encoding stem cell regulators in human mixed-lineage leukemia. Genes Dev 22:3403-8 (2008) doi:10.1101/gad.1741408
Xia ZB et al. The MLL fusion gene, MLL-AF4, regulates cyclin-dependent kinase inhibitor CDKN1B (p27kip1) expression. Proc Natl Acad Sci U S A 102:14028-33 (2005) doi:10.1073/pnas.0506464102
Wang QF et al. MLL fusion proteins preferentially regulate a subset of wild-type MLL target genes in the leukemic genome. Blood 117:6895-905 (2011) doi:10.1182/blood-2010-12-324699
Zeisig BB et al. Hoxa9 and Meis1 are key targets for MLL-ENL-mediated cellular immortalization. Mol Cell Biol 24:617-28 (2004) doi:10.1128/MCB.24.2.617-628.2004
Riz I et al. Role of TLX1 in T-cell acute lymphoblastic leukaemia pathogenesis. Br J Haematol 145:140-3 (2009) doi:10.1111/j.1365-2141.2008.07556.x
Barth TF et al. Gains of 2p involving the REL locus correlate with nuclear c-Rel protein accumulation in neoplastic cells of classical Hodgkin lymphoma. Blood 101:3681-6 (2003) doi:10.1182/blood-2002-08-2577
Hinz M et al. Constitutive NF-kappaB maintains high expression of a characteristic gene network, including CD40, CD86, and a set of antiapoptotic genes in Hodgkin/Reed-Sternberg cells. Blood 97:2798-807 (2001) doi:10.1182/blood.V97.9.2798
Zuzel M and Cawley JC. The biology of hairy cells. Best Pract Res Clin Haematol 16:1-13 (2003) doi:10.1016/S1521-6926(02)00082-8
Hurt EM et al. Overexpression of c-maf is a frequent oncogenic event in multiple myeloma that promotes proliferation and pathological interactions with bone marrow stroma. Cancer Cell 5:191-9 (2004) doi:10.1016/S1535-6108(04)00019-4
Martinez-Garcia E et al. The MMSET histone methyl transferase switches global histone methylation and alters gene expression in t(4;14) multiple myeloma cells. Blood 117:211-20 (2011) doi:10.1182/blood-2010-07-298349
Brito JL et al. MMSET deregulation affects cell cycle progression and adhesion regulons in t(4;14) myeloma plasma cells. Haematologica 94:78-86 (2009) doi:10.3324/haematol.13426
Iida S et al. Chromosomal rearrangement of the PAX-5 locus in lymphoplasmacytic lymphoma with t(9;14)(p13;q32). Leuk Lymphoma 34:25-33 (1999) doi:10.3109/10428199909083377
Ohno H et al. The t(9;14)(p13;q32) translocation in B-cell non-Hodgkin's lymphoma. Leuk Lymphoma 36:435-45 (2000) doi:10.3109/10428190009148390
Prensner JR and Chinnaiyan AM. Oncogenic gene fusions in epithelial carcinomas. Curr Opin Genet Dev 19:82-91 (2009) doi:10.1016/j.gde.2008.11.008
Brenner JC and Chinnaiyan AM. Translocations in epithelial cancers. Biochim Biophys Acta 1796:201-15 (2009) doi:10.1016/j.bbcan.2009.04.005
Reddi HV et al. The paired box-8/peroxisome proliferator-activated receptor-gamma oncogene in thyroid tumorigenesis. Endocrinology 148:932-5 (2007) doi:10.1210/en.2006-0926
Medendorp K et al. The renal cell carcinoma-associated oncogenic fusion protein PRCCTFE3 provokes p21 WAF1/CIP1-mediated cell cycle delay. Exp Cell Res 315:2399-409 (2009) doi:10.1016/j.yexcr.2009.04.022
Kumar-Sinha C et al. Recurrent gene fusions in prostate cancer. Nat Rev Cancer 8:497-511 (2008) doi:10.1038/nrc2402
Yu J et al. An integrated network of androgen receptor, polycomb, and TMPRSS2-ERG gene fusions in prostate cancer progression. Cancer Cell 17:443-54 (2010) doi:10.1016/j.ccr.2010.03.018
Leshem O et al. TMPRSS2/ERG promotes epithelial to mesenchymal transition through the ZEB1/ZEB2 axis in a prostate cancer model. PLoS One 6:e21650 (2011) doi:10.1371/journal.pone.0021650
Cai C et al. ETV1 is a novel androgen receptor-regulated gene that mediates prostate cancer cell invasion. Mol Endocrinol 21:1835-46 (2007) doi:10.1210/me.2006-0480
Helgeson BE et al. Characterization of TMPRSS2:ETV5 and SLC45A3:ETV5 gene fusions in prostate cancer. Cancer Res 68:73-80 (2008) doi:10.1158/0008-5472.CAN-07-5352
Westermark UK et al. The MYCN oncogene and differentiation in neuroblastoma. Semin Cancer Biol 21:256-66 (2011) doi:10.1016/j.semcancer.2011.08.001
Bell E et al. MYCN oncoprotein targets and their therapeutic potential. Cancer Lett 293:144-57 (2010) doi:10.1016/j.canlet.2010.01.015
Slack A et al. The p53 regulatory gene MDM2 is a direct transcriptional target of MYCN in neuroblastoma. Proc Natl Acad Sci U S A 102:731-6 (2005) doi:10.1073/pnas.0405495102
Ochiai H et al. Bmi1 is a MYCN target gene that regulates tumorigenesis through repression of KIF1Bbeta and TSLC1 in neuroblastoma. Oncogene 29:2681-90 (2010) doi:10.1038/onc.2010.22
Chen L et al. p53 is a direct transcriptional target of MYCN in neuroblastoma. Cancer Res 70:1377-88 (2010) doi:10.1158/0008-5472.CAN-09-2598
Beierle EA et al. N-MYC regulates focal adhesion kinase expression in human neuroblastoma. J Biol Chem 282:12503-16 (2007) doi:10.1074/jbc.M701450200
Iraci N et al. A SP1/MIZ1/MYCN repression complex recruits HDAC1 at the TRKA and p75NTR promoters and affects neuroblastoma malignancy by inhibiting the cell response to NGF. Cancer Res 71:404-12 (2011) doi:10.1158/0008-5472.CAN-10-2627
Dreijerink KM et al. Mechanisms of disease: multiple endocrine neoplasia type 1-relation to chromatin modifications and transcription regulation. Nat Clin Pract Endocrinol Metab 2:562-70 (2006) doi:10.1038/ncpendmet0292
Wu X and Hua X. Menin, histone h3 methyltransferases, and regulation of cell proliferation: current knowledge and perspective. Curr Mol Med 8:805-15 (2008) doi:10.2174/156652408786733702
Sakurai A et al. Unusual clinical and pathological presentation of a neuroendocrine tumor in a patient with multiple endocrine neoplasia type 1. Endocr J 56:887-95 (2009) doi:10.1507/endocrj.K09E-126
Yang Y and Hua X. In search of tumor suppressing functions of menin. Mol Cell Endocrinol 265-266:34-41 (2007) doi:10.1016/j.mce.2006.12.032
Aman P. Fusion oncogenes in tumor development. Semin Cancer Biol 15:236-43 (2005) doi:10.1016/j.semcancer.2005.01.009
Fukuma M et al. Upregulation of Id2, an oncogenic helix-loop-helix protein, is mediated by the chimeric EWS/ets protein in Ewing sarcoma. Oncogene 22:1-9 (2003) doi:10.1038/sj.onc.1206055
Cironi L et al. IGF1 is a common target gene of Ewing's sarcoma fusion proteins in mesenchymal progenitor cells. PLoS One 3:e2634 (2008) doi:10.1371/journal.pone.0002634
Riggi N and Stamenkovic I. The Biology of Ewing sarcoma. Cancer Lett 254:1-10 (2007) doi:10.1016/j.canlet.2006.12.009
Jedlicka P. Ewing Sarcoma, an enigmatic malignancy of likely progenitor cell origin, driven by transcription factor oncogenic fusions. Int J Clin Exp Pathol 3:338-47 (2010)
Ordonez JL et al. Advances in Ewing's sarcoma research: where are we now and what lies ahead? Cancer Res 69:7140-50 (2009) doi:10.1158/0008-5472.CAN-08-4041
Jishage M et al. Identification of target genes for EWS/ATF-1 chimeric transcription factor. Oncogene 22:41-9 (2003) doi:10.1038/sj.onc.1206074
Gerald WL and Haber DA. The EWS-WT1 gene fusion in desmoplastic small round cell tumor. Semin Cancer Biol 15:197-205 (2005) doi:10.1016/j.semcancer.2005.01.005
Filion C et al. The EWSR1/NR4A3 fusion protein of extraskeletal myxoid chondrosarcoma activates the PPARG nuclear receptor gene. J Pathol 217:83-93 (2009) doi:10.1002/path.2445
Kim S et al. The hTAF II 68-TEC fusion protein functions as a strong transcriptional activator. Int J Cancer 122:2446-53 (2008) doi:10.1002/ijc.23379
Sjogren H et al. Fusion of the EWS-related gene TAF2N to TEC in extraskeletal myxoid chondrosarcoma. Cancer Res 59:5064-7 (1999)
Goransson M et al. Myxoid liposarcoma FUS-DDIT3 fusion oncogene induces C/EBP beta-mediated interleukin 6 expression. Int J Cancer 115:556-60 (2005) doi:10.1002/ijc.20893
Goransson M et al. The myxoid liposarcoma FUS-DDIT3 fusion oncoprotein deregulates NF-kappaB target genes by interaction with NFKBIZ. Oncogene 28:270-8 (2009) doi:10.1038/onc.2008.378
Willems SM et al. Kinome profiling of myxoid liposarcoma reveals NF-kappaB-pathway kinase activity and casein kinase II inhibition as a potential treatment option. Mol Cancer 9:257 (2010) doi:10.1186/1476-4598-9-257
Linardic CM. PAX3-FOXO1 fusion gene in rhabdomyosarcoma. Cancer Lett 270:10-8 (2008) doi:10.1016/j.canlet.2008.03.035
Barber TD et al. Identification of target genes regulated by PAX3 and PAX3-FKHR in embryogenesis and alveolar rhabdomyosarcoma. Genomics 79:278-84 (2002) doi:10.1006/geno.2002.6703
Ishida M et al. The SYT-SSX fusion protein down-regulates the cell proliferation regulator COM1 in t(x;18) synovial sarcoma. Mol Cell Biol 27:1348-55 (2007) doi:10.1128/MCB.00658-06
Jun HJ et al. Expression of MET in alveolar soft part sarcoma. Med Oncol 27:459-65 (2010) doi:10.1007/s12032-009-9234-8
Rivlin N et al. Mutations in the p53 Tumor Suppressor Gene: Important Milestones at the Various Steps of Tumorigenesis. Genes Cancer 2:466-74 (2011) doi:10.1177/1947601911408889
Suzuki K and Matsubara H. Recent advances in p53 research and cancer treatment. J Biomed Biotechnol 2011:978312 (2011) doi:10.1155/2011/978312
